Pathway figure: Adipose tissue-derived exosomal microRNAs
Paper: Adipose Tissue-Derived Signatures for Obesity and Type 2 Diabetes: Adipokines, Batokines and MicroRNAs. Min-Woo Lee, et al. J Clin Med. 2019 Jun;8(6):854. PMC6617388, Figure 5

Caption: Adipose tissue-derived exosomal microRNAs. Recipient organs and target mRNAs of exosomal microRNAs. Brown fat-derived miR-99b suppresses Fgf-21 expression in the liver, which regulates the systemic homeostasis. The circulating mIR-130b is correlated with BMI. In a mouse obesity model, adipose tissue-derived miR-130b downregulated Pgc-1α expression in the muscle cell. The expression and secretion of miR-200a are increased by rosiglitazone treatment. Exosomal miR-200a derived from adipocytes stimulates mTOR signaling by decreasing TSC1 expression, which leads to cardiomyocyte hypertrophy. Exosomal miR-450a functions in an autocrine manner to increase adipogenesis through the downregulation of WISP2. Abbreviations: FGF21, fibroblast growth factor 21; BMI, body mass index; PGC-1α, peroxisome proliferator–activated receptor gamma coactivator-1 alpha; mTOR, mammalian target of rapamycin; TSC1, tuberous sclerosis 1; WISP2, WNT1-inducible-signaling pathway protein 2.
